Reaction: Phosphatidylcholine(16:1(9Z)/18:1(9Z)) + 2 NADH + 2 Ferricytochrome b5 + O2 = Phosphatidylcholine(16:1(9Z)/18:2(9Z,12Z)) + 2 Ferrocytochrome b5 + 2 NAD(+) + 2 H2O
Not balanced or not checked.
Compounds:
- Phosphatidylcholine(16:1(9Z)/18:1(9Z)) (MNXM1093736; biggM:pc1619Z1819Z)
- NADH (MNXM10; chebi:57945), C21H27N7O14P2, charge -2, SMILES NC(=O)C1=CN([C@@H]2O[C@H](COP(=O)([O-])OP(=O)([O-])OC[C@H]3O[C@@H](N4C=NC5=C4N=CN=C5N)[C@H](O)[C@@H]3O)[C@@H](O)[C@H]2O)C=CC1
- Ferricytochrome b5 (MNXM726596; biggM:ficytb5)
- O2 (MNXM735438; chebi:15379), O2, charge 0, SMILES O=O
- Phosphatidylcholine(16:1(9Z)/18:2(9Z,12Z)) (MNXM1093737; biggM:pc1619Z182n6)
- Ferrocytochrome b5 (MNXM726614; biggM:focytb5)
- NAD(+) (MNXM8; chebi:57540), C21H26N7O14P2, charge -1, SMILES NC(=O)C1=CC=C[N+]([C@@H]2O[C@H](COP(=O)([O-])OP(=O)([O-])OC[C@H]3O[C@@H](N4C=NC5=C4N=CN=C5N)[C@H](O)[C@@H]3O)[C@@H](O)[C@H]2O)=C1
- H2O (WATER; mnx:WATER), H2O, charge 0, SMILES [H]O[H]

The same reaction in each source database:
- BiGG: 2 H2O H2O + 2 Nicotinamide adenine dinucleotide + 2 Ferrocytochrome b5 + Phosphatidylcholine(16:1(9Z)/18:2(9Z,12Z)) = 2 Nicotinamide adenine dinucleotide - reduced + O2 O2 + 2 Ferricytochrome b5 + Phosphatidylcholine(16:1(9Z)/18:1(9Z))

Names: Omega-6 desaturase (16:1(9Z)/18:2(9Z,12Z)) (PC sn-2)

Source identifiers: BiGG PCD12DS_HDE_LNA_sn2_c
MetaNetX MNXR160315
